Caption: Insights into the synthetic efficiency of nature: total synthesis of trichodimerol (12) through a dimerization event based on a double Michael/ketalization sequence. A different pathway from 6 led to bisorbicillinol (13) and bisorbibutenolide (14).
Paper: The essence of total synthesis. K. C. Nicolaou, et al. Proc Natl Acad Sci U S A. 2004 Aug 17;101(33):11929-11936. PMC514411, S1
Pathway figure: Insights into the synthetic efficiency of nature: total synthesis of trichodimerol (12) through a dimerization event based on a double Michael/ketalization sequence
